# 3,3'-Dimethylbisphenol A
KEGG compound C14339
Also called: 2,2-Bis(4-hydroxy-3-methylphenyl)propane

## Properties
  Formula: C17H20O2
  Exact mass: 256.1463
  Mol weight: 256.3395

## Cross-references
  CAS: 79-97-0
  PubChem: 17395339
  ChEBI: 34321
  NIKKAJI: J10.979G
